Aminobenzoate degradation (KEGG pathway; reactions matched in BKMS-react) (part 1 of 2)

1. Vanillyl alcohol + O2 = vanillin + H2O2
   enzyme: vanillyl-alcohol oxidase (EC 1.1.3.38); 5-(hydroxymethyl)furfural oxidase (EC 1.1.3.47); aryl-alcohol oxidase (EC 1.1.3.7)
   note: natural substrates
   ids: KEGG R02877; MetaCyc 1.1.3.38-RXN; SABIO-RK 2739; BRENDA BR1037
2. 4-nitrophenyl phosphate + H2O = 4-nitrophenol + phosphate
   enzyme: spleen exonuclease (EC 3.1.16.1) [Homo sapiens PLD3, PLD4; Mus musculus Pld3, Pld4]; deoxyribonuclease II (EC 3.1.22.1) [Homo sapiens DNASE2, DNASE2B; Mus musculus Dnase2, Dnase2b]; alkaline phosphatase (EC 3.1.3.1) [Homo sapiens ALPP, ALPI, ALPG, ALPL; Mus musculus Iap, Alpg, Alpl; Saccharomyces cerevisiae S288C PHO8; Escherichia coli K-12 phoA; Bacillus subtilis subsp. subtilis str. 168 phoB, phoA, phoD]; glucose-1-phosphatase (EC 3.1.3.10) [Escherichia coli K-12 agp, yihX]; protein-serine/threonine phosphatase (EC 3.1.3.16) [Homo sapiens CDC14A, CDC14B, CDC14C, CDKN3, CTDNEP1, CPPED1, CTDP1, CTDSP1, CTDSP2, CTDSPL, CTDSPL2, DUSP13A; Mus musculus Cdc14a, Cdc14b, Cdkn3, Ctdnep1, Cpped1, Ctdp1, Ctdsp1, Ctdsp2, Ctdspl, Ctdspl2, Dusp13a, Dusp13b; Saccharomyces cerevisiae S288C FCP1, NEM1, PTC6, SIT4, GLC7, PPH21, PPH22, PPG1, CNA1, CMP2, PTC1, PTC2; Escherichia coli K-12 pphA, pphB, pphC; Arabidopsis thaliana AHK4, BSL1, BSL2, BSL3, BSU1, CPL1, CPL2, CPL3, CPL4, CPL5, PHS1, DSPTP1B; Bacillus subtilis subsp. subtilis str. 168 prpC, spoIIE]; phosphoglycolate phosphatase (EC 3.1.3.18) [Homo sapiens PGP; Mus musculus Pgp; Saccharomyces cerevisiae S288C PHO13; Escherichia coli K-12 gph; Arabidopsis thaliana PGLP1A, PGLP1B, PGLP2]; acid phosphatase (EC 3.1.3.2) [Homo sapiens ACP7, ACP5, ACP1, ACP2, ACP3; Mus musculus Acp7, Acp5, Acp1, Acp2, Acp3; Saccharomyces cerevisiae S288C PHO3, PHO5, PHO11, PHO12, DIA3, LTP1; Escherichia coli K-12 aphA; Arabidopsis thaliana PAP10, PAP11, PAP12, PAP13, PAP15, PAP17, PAP18, PAP19, PAP20, PAP21, PAP22, PAP23]; sugar-phosphatase (EC 3.1.3.23) [Escherichia coli K-12 hxpA, hxpB, ybiV, yidA, yigL; Bacillus subtilis subsp. subtilis str. 168 araL]; sucrose-phosphate phosphatase (EC 3.1.3.24) [Arabidopsis thaliana SPP1, SPP2, SPP3A, SPP3B]; inositol-phosphate phosphatase (EC 3.1.3.25) [Homo sapiens IMPA1, IMPA2; Mus musculus Impa1, Impa2; Saccharomyces cerevisiae S288C INM1, INM2; Escherichia coli K-12 suhB; Arabidopsis thaliana HISN7, IMPL1, VTC4; Bacillus subtilis subsp. subtilis str. 168 suhB]; 4-phytase (EC 3.1.3.26); N-acylneuraminate-9-phosphatase (EC 3.1.3.29) [Homo sapiens NANP; Mus musculus Nanp]; phosphoserine phosphatase (EC 3.1.3.3) [Homo sapiens PSPH; Mus musculus Psph; Saccharomyces cerevisiae S288C SER2; Escherichia coli K-12 serB; Arabidopsis thaliana IPSP, PSP; Bacillus subtilis subsp. subtilis str. 168 araL, serB, rsbP, rsbU, rsbX]; nucleotidase (EC 3.1.3.31); polynucleotide 3'-phosphatase (EC 3.1.3.32) [Homo sapiens PNKP; Mus musculus Pnkp; Saccharomyces cerevisiae S288C TPP1; Arabidopsis thaliana ZDP]; phosphoinositide 5-phosphatase (EC 3.1.3.36) [Homo sapiens FIG4, INPP5B, INPP5E, INPP5K, OCRL, INPP5J, INPP5D, SYNJ1, SYNJ2; Mus musculus Fig4, Inpp5b, Inpp5e, Inpp5k, Ocrl, Inpp5j, Ptprq, Inpp5d, Synj1, Synj2; Saccharomyces cerevisiae S288C INP51, INP52, INP53, INP54; Arabidopsis thaliana IP5P3, IP5P6, IP5P7, IP5P9, IP5P11, IP5P14, IP5P15]; 3-phosphoglycerate phosphatase (EC 3.1.3.38); streptomycin-6-phosphatase (EC 3.1.3.39); phosphatidate phosphatase (EC 3.1.3.4) [Homo sapiens LPIN1, LPIN2, LPIN3, PLPP1, PLPP2, PLPP3, PLPP4, PLPP5; Mus musculus Lpin1, Lpin2, Lpin3, Plpp1, Plpp2, Plpp3, Plpp4, Plpp5; Saccharomyces cerevisiae S288C APP1, DPP1, LPP1, PAH1; Escherichia coli K-12 pgpB; Arabidopsis thaliana PAH1, PAH2]; 4-nitrophenylphosphatase (EC 3.1.3.41); [pyruvate dehydrogenase (acetyl-transferring)]-phosphatase (EC 3.1.3.43) [Homo sapiens PDP1, PDP2; Mus musculus Pdp1, Pdp2; Saccharomyces cerevisiae S288C PTC5, PTC6]; [acetyl-CoA carboxylase]-phosphatase (EC 3.1.3.44); protein-tyrosine-phosphatase (EC 3.1.3.48) [Homo sapiens CDC14A, CDC14B, CDC14C, CDKN3, DUSP13A, DUSP13B, DUSP10, DUSP12, DUSP14, DUSP15, DUSP16, DUSP18; Mus musculus Cdc14a, Cdc14b, Cdkn3, Dusp13a, Dusp13b, Dusp10, Dusp12, Dusp14, Dusp15, Dusp18, Dusp19, Dusp1; Saccharomyces cerevisiae S288C CDC14, YER134C, MIH1, MSG5, OCA1, OCA6, LTP1, PPS1, PTP1, PTP2, PTP3, YVH1; Escherichia coli K-12 etp, wzb; Arabidopsis thaliana CDC25, PHS1, DSPTP1B, DSPTP1, EYA, IBR5, MKP1, PTEN1, PTEN2A, PTEN2B, PTP1, RLPH2; Bacillus subtilis subsp. subtilis str. 168 yfkJ, ywqE]; 5'-nucleotidase (EC 3.1.3.5) [Homo sapiens NT5C1A, NT5C1B, NT5C3A, NT5C3B, NT5C2, NT5E, ACP3; Mus musculus Nt5c1a, Nt5c1b, Nt5c3a, Nt5c3b, Nt5c2, Nt5e, Acp3; Saccharomyces cerevisiae S288C SMN1; Escherichia coli K-12 nagD, surE, ushA, yjjG, yrfG; Bacillus subtilis subsp. subtilis str. 168 yfkN, suhB, yutF]; dolichyl-phosphatase (EC 3.1.3.51); sugar-terminal-phosphatase (EC 3.1.3.58); 3'-nucleotidase (EC 3.1.3.6) [Escherichia coli K-12 cpdB, surE; Bacillus subtilis subsp. subtilis str. 168 yfkN]; 3'(2'),5'-bisphosphate nucleotidase (EC 3.1.3.7) [Homo sapiens BPNT1, BPNT2; Mus musculus Bpnt1, Bpnt2; Saccharomyces cerevisiae S288C MET22; Escherichia coli K-12 cysQ; Arabidopsis thaliana SAL1, SAL2, SAL3, SAL4, AHL, At4g05090; Bacillus subtilis subsp. subtilis str. 168 nrnA]; 5-phytase (EC 3.1.3.72); adenosylcobalamin/alpha-ribazole phosphatase (EC 3.1.3.73) [Escherichia coli K-12 cobC]; pyridoxal phosphatase (EC 3.1.3.74) [Homo sapiens PHOSPHO2, PDXP; Mus musculus Phospho2, Pdxp; Escherichia coli K-12 ybhA, yigL]; phosphoethanolamine/phosphocholine phosphatase (EC 3.1.3.75) [Homo sapiens PHOSPHO1, ALPL; Mus musculus Phospho1, Alpl]; lipid-phosphate phosphatase (EC 3.1.3.76) [Homo sapiens EPHX2; Mus musculus Ephx2]; 3-phytase (EC 3.1.3.8) [Bacillus subtilis subsp. subtilis str. 168 phy]; glucose-6-phosphatase (EC 3.1.3.9) [Homo sapiens G6PC1, G6PC2, G6PC3; Mus musculus G6pc1, G6pc2, G6pc3]; 2',3'-cyclic-nucleotide 2'-phosphodiesterase (EC 3.1.4.16) [Escherichia coli K-12 cpdB; Bacillus subtilis subsp. subtilis str. 168 yfkN, ymdB]; glycerophosphocholine phosphodiesterase (EC 3.1.4.2) [Homo sapiens GDPD5, GPCPD1; Mus musculus Gdpd5, Gpcpd1; Saccharomyces cerevisiae S288C GDE1]; 2',3'-cyclic-nucleotide 3'-phosphodiesterase (EC 3.1.4.37) [Homo sapiens CNP; Mus musculus Cnp; Saccharomyces cerevisiae S288C CPD1; Arabidopsis thaliana At4g18930]; phospholipase D (EC 3.1.4.4) [Homo sapiens ENPP2, PLD1, PLD2; Mus musculus Enpp2, Pld1, Pld2; Saccharomyces cerevisiae S288C SPO14; Arabidopsis thaliana PLDALPHA1, PLDALPHA2, PLDALPHA3, PLDALPHA4, PLDBETA1, PLDBETA2, PLDDELTA, PLDGAMMA1, PLDGAMMA2, PLDGAMMA3, PLDZETA1, PLPZETA2]; glycerophosphodiester phosphodiesterase (EC 3.1.4.46) [Escherichia coli K-12 glpQ, ugpQ; Arabidopsis thaliana GDPD1, GDPD2, GDPD3, GDPD4, GDPD5, GDPD6, GDPDL1, GDPDL3, GDPDL4, GDPDL5, GDPDL6, GDPDL7; Bacillus subtilis subsp. subtilis str. 168 glpQ, yhdW]; farnesyl diphosphatase (EC 3.1.7.6) [Saccharomyces cerevisiae S288C PHO8; Bacillus subtilis subsp. subtilis str. 168 yisP]; phosphonoacetaldehyde hydrolase (EC 3.11.1.1); exopolyphosphatase (EC 3.6.1.11) [Saccharomyces cerevisiae S288C PPN1, PPX1; Escherichia coli K-12 ppx, surE]; apyrase (EC 3.6.1.5) [Homo sapiens ENTPD1, ENTPD2, ENTPD3, ENTPD8; Mus musculus Entpd1, Entpd2, Entpd3, Entpd8; Saccharomyces cerevisiae S288C YND1; Arabidopsis thaliana APY1, APY2, APY3, APY4, APY5, APY6, APY7]; acylphosphatase (EC 3.6.1.7) [Homo sapiens ACYP1, ACYP2; Mus musculus Acyp1, Acyp2; Escherichia coli K-12 yccX; Bacillus subtilis subsp. subtilis str. 168 acyP]; nucleotide diphosphatase (EC 3.6.1.9) [Homo sapiens ASMTL, ENPP1, ENPP3, NUDT15; Mus musculus Enpp1, Enpp3, Nudt15; Saccharomyces cerevisiae S288C NPP1, NPP2, YOR111W; Escherichia coli K-12 yhdE, nudI; Bacillus subtilis subsp. subtilis str. 168 maf]; phosphoamidase (EC 3.9.1.1) [Homo sapiens ALPL; Mus musculus Alpl]; phosphohistidine phosphatase (EC 3.9.1.3) [Homo sapiens PHPT1; Mus musculus Phpt1]; beta-Phosphoglucomutase (EC 5.4.2.6) [Escherichia coli K-12 ycjU; Bacillus subtilis subsp. subtilis str. 168 yvdM]; Na+/K+-exchanging ATPase (EC 7.2.2.13) [Homo sapiens ATP12A, ATP1A1, ATP1A2, ATP1A3, ATP1A4; Mus musculus Atp12a, Atp1a1, Atp1a2, Atp1a3, Atp1a4]; P-type phospholipid transporter (EC 7.6.2.1) [Homo sapiens ABCA1, ABCA3, ABCA4, ABCA7, ABCA12, ATP10A, ATP10B, ATP10D, ATP11A, ATP11B, ATP11C, ATP8A1; Mus musculus Abca1, Abca3, Abca4, Abca12, Atp10a, Atp10b, Atp10d, Atp11a, Atp11b, Atp11c, Atp8a1, Atp8a2; Saccharomyces cerevisiae S288C DRS2, DNF2, DNF1, NEO1, DNF3; Arabidopsis thaliana ALA10, ALA11, ALA12, ALA1, ALA2, ALA3, ALA4, ALA5, ALA6, ALA7, ALA8, ALA9]
   note: natural substrates
   ids: KEGG R03024; MetaCyc 4-NITROPHENYLPHOSPHATASE-RXN; SABIO-RK 2874; BRENDA BR11742
3. NADPH + H+ + 2 quinone = NADP+ + 2 semiquinone
   enzyme: NADPH dehydrogenase (quinone) (EC 1.6.5.10) [Homo sapiens CBR3, CBR4; Mus musculus Cbr3, Cbr4; Escherichia coli K-12 mdaB, nfsA]; NAD(P)H dehydrogenase (quinone) (EC 1.6.5.2) [Homo sapiens NQO1; Mus musculus Nqo1; Escherichia coli K-12 chrR, kefF, kefG, nfsB, wrbA, qorB; Arabidopsis thaliana FQR1, At4g27270, At4g36750, At5g58800, NQR]; NADPH:quinone reductase (EC 1.6.5.5) [Homo sapiens TP53I3, CRYZ, VAT1L, VAT1; Mus musculus Cryz, Vat1l, Vat1; Saccharomyces cerevisiae S288C ZTA1; Escherichia coli K-12 qorA]; p-benzoquinone reductase (NADPH) (EC 1.6.5.6); azobenzene reductase (EC 1.7.1.6); thioredoxin-disulfide reductase (EC 1.8.1.9) [Homo sapiens SELENOT, TXNRD1, TXNRD2, TXNRD3; Mus musculus Selenot, Txnrd1, Txnrd2, Txnrd3; Saccharomyces cerevisiae S288C TRR1, TRR2; Escherichia coli K-12 trxB; Arabidopsis thaliana NTR1, NTR2, NTRC; Bacillus subtilis subsp. subtilis str. 168 trxB]; nicotine blue oxidoreductase (EC 1.1.1.328); 3alpha-hydroxysteroid 3-dehydrogenase (Si-specific) (EC 1.1.1.50)
   note: natural substrates
   ids: KEGG R02364,R05244,R07359; MetaCyc 1.6.5.6-RXN,QOR-RXN,RXN0-7385,RXN0-7386; SABIO-RK 4853; BRENDA BR1346,BR36985
4. (S)-mandelate = (R)-mandelate
   enzyme: mandelate racemase (EC 5.1.2.2)
   note: natural substrates
   ids: KEGG R03791; MetaCyc MANDELATE-RACEMASE-RXN; BRENDA BR29120
5. (S)-Mandelate + Tetrahydropteridine + Oxygen <=> (S)-4-Hydroxymandelate + 4a-Hydroxy-5,6,7,8-tetrahydropteridine
   enzyme: mandelate 4-monooxygenase (EC 1.14.16.6)
   note: natural substrates
   ids: KEGG R03794; BRENDA BR47608
6. (S)-mandelate + FMN = benzoylformic acid + FMNH2
   enzyme: (S)-mandelate dehydrogenase (EC 1.1.99.31)
   note: MdlB; natural substrates
   ids: KEGG R07664; SABIO-RK 6623; BRENDA BS438036
7. an aromatic aldehyde + NAD+ + H2O = an aromatic acid + NADH + H+
   enzyme: aminobutyraldehyde dehydrogenase (EC 1.2.1.19) [Homo sapiens ALDH1A1, ALDH9A1, ALDH2; Mus musculus Aldh1a1, Aldh9a1, Aldh2; Escherichia coli K-12 patD, puuC; Arabidopsis thaliana ALDH10A8, ALDH10A9]; succinate-semialdehyde dehydrogenase (NAD+) (EC 1.2.1.24) [Homo sapiens ALDH2, ALDH5A1; Mus musculus Aldh2, Aldh5a1; Escherichia coli K-12 puuC; Arabidopsis thaliana ALDH5F1]; benzaldehyde dehydrogenase (NAD+) (EC 1.2.1.28) [Homo sapiens ALDH1A1, ALDH1B1, ALDH3A1, ALDH3B1; Mus musculus Aldh1a1, Aldh1b1, Aldh3a1, Aldh3b1; Bacillus subtilis subsp. subtilis str. 168 yfmT]; aryl-aldehyde dehydrogenase (EC 1.2.1.29); aldehyde dehydrogenase (NAD+) (EC 1.2.1.3) [Homo sapiens ALDH1A1, ALDH1B1, ALDH3A2, ALDH3B2, ALDH7A1, ALDH9A1, ALDH2; Mus musculus Aldh1a1, Aldh1a7, Aldh1b1, Aldh3a2, Aldh3b2, Aldh3b3, Aldh7a1, Aldh9a1, Aldh2; Saccharomyces cerevisiae S288C ALD2, ALD3, HFD1; Arabidopsis thaliana ALDH22A1, ALDH2B4, ALDH2B7, ALDH2C4, ALDH3F1, ALDH3H1, ALDH3I1, ALDH7B4; Bacillus subtilis subsp. subtilis str. 168 ywdH, aldX, dhaS, aldY]; L-aminoadipate-semialdehyde dehydrogenase (EC 1.2.1.31) [Homo sapiens ALDH7A1; Mus musculus Aldh7a1; Saccharomyces cerevisiae S288C LYS2]; retinal dehydrogenase (EC 1.2.1.36) [Homo sapiens ALDH1A1, ALDH1A2, ALDH1A3, ALDH1B1, ALDH2; Mus musculus Aldh1a1, Aldh1a2, Aldh1a3, Aldh1b1, Aldh2]; long-chain-aldehyde dehydrogenase (EC 1.2.1.48) [Homo sapiens ALDH3B1, ALDH3B2; Mus musculus Aldh3b1, Aldh3b2]; aldehyde dehydrogenase [NAD(P)+] (EC 1.2.1.5) [Homo sapiens ALDH3A1, ALDH3B1; Mus musculus Aldh3a1, Aldh3b1; Saccharomyces cerevisiae S288C ALD4]; 4-hydroxybenzaldehyde dehydrogenase (NAD+) (EC 1.2.1.64) [Saccharomyces cerevisiae S288C HFD1]; salicylaldehyde dehydrogenase (EC 1.2.1.65); vanillin dehydrogenase (EC 1.2.1.67) [Bacillus subtilis subsp. subtilis str. 168 yfmT]; fluoroacetaldehyde dehydrogenase (EC 1.2.1.69); aldehyde ferredoxin oxidoreductase (EC 1.2.7.5); alcohol dehydrogenase (EC 1.1.1.1) [Homo sapiens ADH1A, ADH1B, ADH1C, ADH6, ADH7, ADH5; Mus musculus Adh1, Adh7, Adh5; Saccharomyces cerevisiae S288C ADH1, ADH2, ADH3, ADH4, ADH5, SFA1; Escherichia coli K-12 yiaY, adhE, adhP, eutG, frmA; Arabidopsis thaliana ADH1, At1g22430, At1g22440, At1g32780, At1g64710, At4g22110, At5g24760, At5g42250, ADH2]
   note: general reaction; natural substrates
   ids: KEGG R01419,R01486; MetaCyc ARYL-ALDEHYDE-DEHYDROGENASE-RXN,BENZALDEHYDE-DEHYDROGENASE-NAD+-RXN; SABIO-RK 1606; BRENDA BR29397,BR36777
8. 4-carboxy-2-hydroxymuconate semialdehyde hemiacetal + NADP+ = 2-oxo-2H-pyran-4,6-dicarboxylate + NADPH + H+
   enzyme: 2-hydroxy-4-carboxymuconate semialdehyde hemiacetal dehydrogenase (EC 1.1.1.312)
   note: R04278 (NADH); natural substrates
   ids: KEGG R04279; MetaCyc 1.2.1.45-RXN; BRENDA BR29405,BS387424
9. dihydrophloroglucinol + NADP+ = phloroglucinol + NADPH + H+
   enzyme: phloroglucinol reductase (EC 1.3.1.57)
   note: natural substrates
   ids: KEGG R05308; MetaCyc R5-RXN; BRENDA BR29437
10. Dihydrophloroglucinol + H2O <=> 3-Hydroxy-5-oxohexanoate
   enzyme:  (EC 3.7.1)
   note: dihydrophloroglucinol hydrolase; natural substrates
   ids: KEGG R07831; MetaCyc R6-RXN
11. (R)-mandelamide + H2O = (R)-mandelate + NH3
   enzyme: mandelamide amidase (EC 3.5.1.86)
   note: natural substrates
   ids: KEGG R05783; MetaCyc 3.5.1.86-RXN; BRENDA BR29516
12. 3,4,5-trihydroxybenzoate = 1,2,3-trihydroxybenzene + CO2
   enzyme: gallate decarboxylase (EC 4.1.1.59); 4-hydroxybenzoate decarboxylase (EC 4.1.1.61) [Bacillus subtilis subsp. subtilis str. 168 bsdC]
   note: natural substrates
   ids: KEGG R03247; MetaCyc GALLATE-DECARBOXYLASE-RXN; BRENDA BR319
13. phenylglyoxylate = benzaldehyde + CO2
   enzyme: pyruvate decarboxylase (EC 4.1.1.1) [Arabidopsis thaliana PDC1, PDC2, PDC3, PDC4]; benzoylformate decarboxylase (EC 4.1.1.7); branched-chain-2-oxoacid decarboxylase (EC 4.1.1.72) [Saccharomyces cerevisiae S288C ARO10, PDC1, PDC5, PDC6, THI3]; indolepyruvate decarboxylase (EC 4.1.1.74) [Saccharomyces cerevisiae S288C ARO10, PDC1, PDC5, PDC6]
   note: natural substrates
   ids: KEGG R01764; MetaCyc BENZOYLFORMATE-DECARBOXYLASE-RXN; SABIO-RK 1863; BRENDA BR331
14. (hydroxyamino)benzene = 2-aminophenol
   enzyme: (hydroxyamino)benzene mutase (EC 5.4.4.1)
   note: natural substrates
   ids: KEGG R05383; MetaCyc 5.4.4.1-RXN; BRENDA BR47588
15. 4-sulfomuconolactone + H2O = maleylacetate + sulfite
   enzyme: 4-sulfomuconolactone hydrolase (EC 3.1.1.92)
   note: sulfolactone hydrolase; natural substrates
   ids: KEGG R05420; MetaCyc RXN-9733; BRENDA BR50133
16. a short-chain (3S)-3-hydroxyacyl-CoA = a short-chain trans-2-enoyl-CoA + H2O
   enzyme: 3-hydroxypropionyl-CoA dehydratase (EC 4.2.1.116); short-chain-enoyl-CoA hydratase (EC 4.2.1.150); enoyl-CoA hydratase (EC 4.2.1.17) [Homo sapiens HADHA, ECHS1, EHHADH; Mus musculus Hadha, Echs1, Ehhadh; Escherichia coli K-12 fadB, fadJ, paaF; Arabidopsis thaliana AIM1, ECHIA, At4g16800, MFP2; Bacillus subtilis subsp. subtilis str. 168 fadB]; medium-chain acyl-CoA dehydrogenase (EC 1.3.8.7) [Homo sapiens ACAD9, ACADL, ACADM; Mus musculus Acad9, Acadl, Acadm; Escherichia coli K-12 fadE]
   note: natural substrates
   ids: KEGG R03026; MetaCyc RXN-11667,RXN-15014; SABIO-RK 2876; BRENDA BR51003
17. N-phenylhydroxylamine + NADP+ = nitrosobenzene + NADPH + H+
   enzyme: nitrobenzene nitroreductase (EC 1.7.1.16); no enzyme assigned
   note: nitrobenzene nitroreductase, nbzA   the first step of two-step reaction (see R11744, R05400+R05401); natural substrates
   ids: KEGG R05400; MetaCyc RXN-18437; BRENDA BR52028
18. parathion + H2O = 4-nitrophenol + diethyl thiophosphate
   enzyme: aryldialkylphosphatase (EC 3.1.8.1) [Homo sapiens PON1, PON3; Mus musculus Pon1, Pon3]
   note: natural substrates
   ids: KEGG R05421; MetaCyc ARYLDIALKYL-PHOSPHATASE-RXN; BRENDA BS380695
19. Parathion + [Reduced NADPH---hemoprotein reductase] + Oxygen <=> Paraoxon + [Oxidized NADPH---hemoprotein reductase] + Sulfur + H2O
   enzyme: unspecific monooxygenase (EC 1.14.14.1) [Homo sapiens CYP1A1, CYP1A2, CYP1B1, CYP26C1, CYP2A7, CYP2A13, CYP2C8, CYP2C9, CYP2C18, CYP2C19, CYP2D7, CYP2E1; Mus musculus Cyp1a1, Cyp1a2, Cyp1b1, Cyp2c37, Cyp2c38, Cyp2c39, Cyp2c54, Cyp2c55, Cyp26c1, Cyp2a4, Cyp2a5, Cyp2a12; Arabidopsis thaliana CYP86A2, CYP86A4, CYP86A7, CYP86A8; Bacillus subtilis subsp. subtilis str. 168 cypB, cypD]
   note: The product sulfur is reactive (e.g. forming hydrodisulfide with cysteine residue); natural substrates, generic, protein
   ids: KEGG R05259
20. Parathion + 3 Reduced acceptor <=> Aminoparathion + 3 Acceptor + 2 H2O
   enzyme: no enzyme assigned
   note: unclear reaction; natural substrates, generic
   ids: KEGG R05346
21. benzoyl-CoA + oxidized ferredoxin + H2O = 4-hydroxybenzoyl-CoA + reduced ferredoxin
   enzyme: 4-hydroxybenzoyl-CoA reductase (EC 1.1.7.1)
   note: natural substrates, protein
   ids: KEGG R05316; BRENDA BR29449
22. benzoate + [reduced NADPH-hemoprotein reductase] + O2 = 4-hydroxybenzoate + [oxidized NADPH-hemoprotein reductase] + H2O
   enzyme: unspecific monooxygenase (EC 1.14.14.1) [Homo sapiens CYP1A1, CYP1A2, CYP1B1, CYP26C1, CYP2A7, CYP2A13, CYP2C8, CYP2C9, CYP2C18, CYP2C19, CYP2D7, CYP2E1; Mus musculus Cyp1a1, Cyp1a2, Cyp1b1, Cyp2c37, Cyp2c38, Cyp2c39, Cyp2c54, Cyp2c55, Cyp26c1, Cyp2a4, Cyp2a5, Cyp2a12; Arabidopsis thaliana CYP86A2, CYP86A4, CYP86A7, CYP86A8; Bacillus subtilis subsp. subtilis str. 168 cypB, cypD]; benzoate 4-monooxygenase (EC 1.14.14.92)
   note: natural substrates, generic, protein
   ids: KEGG R01295; BRENDA BR40521
23. 3-O-methylgallate + tetrahydrofolate = gallate + 5-methyltetrahydrofolate
   enzyme: vanillate/3-O-methylgallate O-demethylase (EC 2.1.1.341)
   note: natural substrates
   ids: KEGG R09271; MetaCyc RXN-10892; BRENDA BR52054
24. syringate + tetrahydrofolate = 3-O-methylgallate + 5-methyltetrahydrofolate
   enzyme:  (EC 2.1.1); vanillate/3-O-methylgallate O-demethylase (EC 2.1.1.341)
   note: syringate O-demethylase, desA; natural substrates
   ids: KEGG R09270; MetaCyc RXN-10890; BRENDA BS438468
25. benzamide + H2O = benzoic acid + NH3
   enzyme: aryl-acylamidase (EC 3.5.1.13); nicotinamidase (EC 3.5.1.19) [Saccharomyces cerevisiae S288C PNC1; Escherichia coli K-12 pncA; Arabidopsis thaliana NIC1, NIC2, NIC3]; amidase (EC 3.5.1.4) [Saccharomyces cerevisiae S288C AMD2; Arabidopsis thaliana AMI1, At4g34880]; nitrilase (EC 3.5.5.1) [Arabidopsis thaliana NIT1, NIT2, NIT3, NIT4]
   note: natural substrates
   ids: KEGG R05590; BRENDA BS140489
26. benzoyl phosphate + H2O = benzoate + phosphate
   enzyme: acylphosphatase (EC 3.6.1.7) [Homo sapiens ACYP1, ACYP2; Mus musculus Acyp1, Acyp2; Escherichia coli K-12 yccX; Bacillus subtilis subsp. subtilis str. 168 acyP]
   note: natural substrates
   ids: KEGG R01421; SABIO-RK 1608; BRENDA BS165363
27. quinol + O2 + NADPH = 1,2,4-trihydroxybenzene + NADP+ + H2O
   enzyme:  (EC 1.14.13); phenol 2-monooxygenase (NADPH) (EC 1.14.13.7); phenol 2-monooxygenase (FADH2) (EC 1.14.14.20); NAD(P)H dehydrogenase (quinone) (EC 1.6.5.2) [Homo sapiens NQO1; Mus musculus Nqo1; Escherichia coli K-12 chrR, kefF, kefG, nfsB, wrbA, qorB; Arabidopsis thaliana FQR1, At4g27270, At4g36750, At5g58800, NQR]
   note: natural substrates
   ids: KEGG R06851; SABIO-RK 6426; BRENDA BS288285
28. (2S)-hydroxy(4-hydroxyphenyl)acetic acid + acceptor = (4-hydroxyphenyl)(oxo)acetic acid + reduced acceptor
   enzyme: (S)-mandelate dehydrogenase (EC 1.1.99.31); (S)-2-hydroxycarboxylate dehydrogenase (EC 1.1.99.B9)
   note: natural substrates, generic
   ids: KEGG R04160; BRENDA BS438524
29. 4-Hydroxyphenylglyoxylate <=> 4-Hydroxybenzaldehyde + CO2
   enzyme: benzoylformate decarboxylase (EC 4.1.1.7)
   note: natural substrates
   ids: KEGG R02672; MetaCyc HYDROXYBENZOYLFORMATE-DECARBOXYLASE-RXN
30. 2-Hydroxy-2-hydropyrone-4,6-dicarboxylate <=> 4-Carboxy-2-hydroxymuconate semialdehyde
   enzyme: no enzyme assigned
   note: tautomeric equilibrium; natural substrates
   ids: KEGG R04489; MetaCyc R107-RXN
31. 2-Hydroxy-2-hydropyrone-4,6-dicarboxylate + NAD+ <=> 2-Pyrone-4,6-dicarboxylate + NADH + H+
   enzyme: 2-hydroxy-4-carboxymuconate semialdehyde hemiacetal dehydrogenase (EC 1.1.1.312)
   note: R04279 (NADPH); natural substrates
   ids: KEGG R04278
32. o-Nitrobenzoate + 2 NADPH + 2 H+ <=> o-Hydroxylaminobenzoate + 2 NADP+ + H2O
   enzyme: no enzyme assigned;  (EC 1.7.1)
   note: nitrobenzoate nitroreductase: NbaA; natural substrates
   ids: KEGG R07727; MetaCyc RXN-8847
33. 4-Aminobenzenesulfonate + 4-Aminobenzoate <=> 4-Carboxy-4'-sulfoazobenzene + 4 H+
   enzyme:  (EC 1.7.1)
   note: natural substrates
   ids: KEGG R05277
34. 4-Aminobenzenesulfonate + Oxygen + 2 H+ <=> 4-Sulfocatechol + Ammonia
   enzyme:  (EC 1.14.12)
   note: natural substrates
   ids: KEGG R05279
35. 2-Amino-5-oxocyclohex-1-enecarbonyl-CoA + 2 H2O <=> 1,4-Cyclohexanedione + Ammonia + CO2 + CoA
   enzyme:  (EC SPONTANEOUS)
   note: non-enzymatic   following after R03998 or R03999 (ec 1.14.13.40); natural substrates
   ids: KEGG R05546
36. Vanillate + Cob(I)alamin <=> 3,4-Dihydroxybenzoate + Methylcobalamin
   enzyme: methoxylated aromatic compound—corrinoid protein Co-methyltransferase (EC 2.1.1.382)
   note: vanillate O-demethylase; natural substrates
   ids: KEGG R07668
37. Phenylboronic acid + Oxygen <=> Phenol + Boric acid
   enzyme:  (EC 1.14)
   note: phenylboronic acid monooxygenase   incomplete reaction (unidentified donor); natural substrates
   ids: KEGG R07697